TSC22D3: pathway-derived functional interactions
Reactome functional interaction network. Organism: Homo sapiens.

TSC22D3 acts on [catalysis] RPS27A, SCNN1A, SCNN1B, SCNN1D, SCNN1G, UBA52, UBB, UBC.
TSC22D3 is acted on by [activation] WNK1, WNK2, WNK3, WNK4.
TSC22D3 is acted on by [expression control] CEBPA, CREB1, MYB, MYBL1, POU2F1.
TSC22D3 is functionally linked, without direction, to [same complex] NEDD4L, RAF1, SGK1, SGK2, SGK3, WWP1.